Organism: Alteromonas mediterranea (strain DSM 17117 / CIP 110805 / LMG 28347 / Deep ecotype)

Sub-pathway: UMP from orotate
Step 1 of 2: Orotate phosphoribosyltransferase, gene pyrE (MADE_1020275), UniProt B4S200, EC 2.4.2.10
  orotidine 5'-phosphate + diphosphate = orotate + 5-phospho-alpha-D-ribose 1-diphosphate [RHEA:10380]
  Cofactors: Mg(2+)
  Evidence for the pathway: by sequence model

Pathway: UMP biosynthesis via de novo pathway (pyrimidine metabolism) in Alteromonas mediterranea (strain DSM 17117 / CIP 110805 / LMG 28347 / Deep ecotype).
